Pentose phosphate pathway in Gillisella ampelina (strain ATCC BAA-846 / DSM 112012 / S4) (Agrobacterium vitis)

Class: Carbohydrate degradation

Sub-pathway: D-ribose 5-phosphate from D-ribulose 5-phosphate (non-oxidative stage)
Step 1 of 1: Ribose-5-phosphate isomerase A, gene rpiA (Avi_2081), UniProt B9JW57, EC 5.3.1.6
  aldehydo-D-ribose 5-phosphate = D-ribulose 5-phosphate [RHEA:14657]
  Evidence for the pathway: by sequence model

Sub-pathway: D-glyceraldehyde 3-phosphate and beta-D-fructose 6-phosphate from D-ribose 5-phosphate and D-xylulose 5-phosphate (non-oxidative stage)
Step 2 of 3: Transaldolase, gene tal (Avi_3850), UniProt B9JST0, EC 2.2.1.2
  D-sedoheptulose 7-phosphate + D-glyceraldehyde 3-phosphate = D-erythrose 4-phosphate + beta-D-fructose 6-phosphate [RHEA:17053]
  Location: Cytoplasm
  Function: Transaldolase involved in the non-oxidative phase in the pentose phosphate pathway. Catalyzes the reversible conversion of sedoheptulose-7-phosphate and D-glyceraldehyde 3-phosphate into erythrose-4-phosphate and beta-D-fructose 6-phosphate. Transaldolase is important for the balance of metabolites in the pentose-phosphate pathway.
  Evidence for the pathway: by sequence model
